PLEKHA3: pathway-derived functional interactions
Reactome functional interaction network. Organism: Homo sapiens.

PLEKHA3 is functionally linked, without direction, to [same complex, shared input] ARF1.